Organism: Mycobacterium bovis (strain ATCC BAA-935 / AF2122/97)

Member: Coproporphyrinogen III oxidase, gene cgoX (BQ2027_MB2696C), UniProt P0A5A8, EC 1.3.3.15
  coproporphyrinogen III + 3 O2 => coproporphyrin III + 3 H2O2 [RHEA:43436]
  Cofactors: FAD
  Location: Cytoplasm
  Evidence for the pathway: by similarity
Member: Coproporphyrin III ferrochelatase, gene cpfC (BQ2027_MB1521), UniProt P0A577, EC 4.99.1.9
  coproporphyrin III + Fe(2+) => Fe-coproporphyrin III + 2 H(+) [RHEA:49572]
  Cofactors: [2Fe-2S] cluster
  Location: Cytoplasm
  Function: Involved in coproporphyrin-dependent heme b biosynthesis. Catalyzes the insertion of ferrous iron into coproporphyrin III to form Fe-coproporphyrin III.
  Evidence for the pathway: by sequence model

Pathway: protoheme biosynthesis (porphyrin-containing compound metabolism) in Mycobacterium bovis (strain ATCC BAA-935 / AF2122/97).
